Pathway: pentose phosphate pathway
Organism: Shewanella halifaxensis (strain HAW-EB4)

Class: Carbohydrate degradation

Sub-pathway: D-glyceraldehyde 3-phosphate and beta-D-fructose 6-phosphate from D-ribose 5-phosphate and D-xylulose 5-phosphate (non-oxidative stage)
Step 2 of 3: Transaldolase, gene tal (Shal_1122), UniProt B0TJA0, EC 2.2.1.2
  D-sedoheptulose 7-phosphate + D-glyceraldehyde 3-phosphate = D-erythrose 4-phosphate + beta-D-fructose 6-phosphate [RHEA:17053]
  Location: Cytoplasm
  Evidence for the pathway: by sequence model
